Propoxur
Drosophila melanogaster, Comparative Toxicogenomics Database, MeSH D001074

Interactions in context:
- ACHE protein affects the susceptibility to Propoxur (PMID 8016090)
- ACHE protein mutant form results in decreased susceptibility to Propoxur (PMID 8016090)
